Pathway figure: Association network of differentially expressed genes (DEGs) in the tumor necrosis factor signaling pathway in the organ of Corti in wild-type mice following acoustic overexposure (AO)
Paper: A glucocorticoid-regulating molecule, Fkbp5, may interact with mitogen-activated protein kinase signaling in the organ of Corti of mice cochleae. Asuka Sato, et al. Sci Rep. 2025;15(NA). PMC11876573, F3
Possible Homo sapiens genes, matched automatically to the figure's text: ATF4, JUNB, MAPK11, CEBPB, SOCS3, FOS, MAP2K6, JUN, CXCL1, LIF, CSF1, PTGS2, CXCL2, IL1B, RELA, CXCL10, TNFRSF1A, RIPK3, ICAM1, SELE, IL18R1, MMP14

Caption: Association network of differentially expressed genes (DEGs) in the tumor necrosis factor signaling pathway in the organ of Corti in wild-type mice following acoustic overexposure (AO). The network of DEGs in the TNF pathway in wild-type mice following AO as compared to wild-type mice before AO. Jun and IL1B are recognized as key regulators in the protein-protein interaction network of the TNF signaling pathway following AO. The STRING database (https://string-db.org) computed the graphical analysis of mutual relationships of the DEGs as evidenced by experimentally verified interactions, co-expressions, and co-citations in curated databases and PubMed abstracts. The figure downloaded from STRING is freely available under a ‘Creative Commons BY 4.0’ license (https://creativecommons.org/licences/by/4.0/)
